# ins-2
Organism: Caenorhabditis elegans
Protein name: Probable insulin-like peptide beta-type 2

Receptors in cell-cell communication lists:
- daf-2 (Insulin-like receptor): listed by Armingol 2022; Insulin signaling; secreted; ILP to IGFR; literature supported